Reaction: (R)-linalool (MNXM1106989) + NADP(+) (MNXM5) = (S)-(-)-citronellal (MNXM6560) + NADPH (MNXM738702)
Not balanced or not checked.

The same reaction in each source database:
- ModelSEED: NADP + H+ + (-)-Linalool = NADPH + (S)-(-)-Citronellal

Names: alcohol dehydrogenase [NAD(P)+]; ALCOHOL-DEHYDROGENASE-NADP+-RXN.c.metaexp.CPD-7986_CPD-8996_NADP_NADPH; alcohol dehydrogenase [NAD(P)]; alcohol:NAD(P)+ oxidoreductase; aldehyde reductase (NADPH/NADH); retinal reductase; alcohol dehydrogenase [NAD(P)(+)]
EC numbers: 1.1.1.71 (alcohol dehydrogenase [NAD(P)(+)])
Source identifiers: ModelSEED rxn36188
MetaNetX MNXR181514
